Operon: ulaG
Organism: Escherichia coli K-12 MG1655
Source: RegulonDB 14.5
Location: 4418561-4419625, reverse strand
Promoter sequences: the transcription start is the capital letter

Genes in order:
1. ulaG (b4192): L-ascorbate-6-phosphate lactonase

Transcription units:
- ulaG, from promoter ulaGp, start -50 from ulaG, sequence ctggcaaaaagtcaaaaaatggtcattgccttcctgaaaaaatagtgtcaggattaatcaAaaccaatcacatattgattc; repressed by IHF, UlaR. Weak evidence, PMID 12374842, 14996803.
